Isogloboside NeuAcGal-iGb4Cer (d18:0)

SwissLipids class SLM:000758276.
Synonyms: alpha-NeuAc-(2->3)-beta-D-Gal-(1->3)-beta-D-GalNAc-(1->3)-alpha-D-Gal-(1->3)-beta-D-Gal-(1->4)-beta-D-Glc-(1<->1')-ceramide(d18:0)
Parent class: Isogloboside NeuAcGal-iGb4Cer
Formula: C62H107N3O36R
SMILES: O[C@H]1[C@H](O[C@H]([C@@H]([C@H]1O[C@]2(O[C@]([C@@H]([C@H](C2)O)NC(C)=O)([C@@H]([C@H](O)CO)O)[H])C([O-])=O)O)O[C@@H]3[C@H]([C@@H](O[C@@H]([C@@H]3O)CO)O[C@H]4[C@H]([C@H](O[C@H](O[C@H]5[C@H]([C@H](O[C@@H](O[C@@H]6[C@H](O[C@@H](OC[C@@H]([C@@H](CCCCCCCCCCCCCCC)O)NC(=O)*)[C@@H]([C@H]6O)O)CO)[C@@H]5O)CO)O)[C@@H]4O)CO)O)NC(C)=O)CO
ChEBI: CHEBI:141102
Lipid structures in the class: 85